Reaction: GTP (MNXM1103553) + thioredoxin dithiol (MNXM155) = dGTP (MNXM344) + trdox (MNXM729079) + H2O (WATER)
Not balanced or not checked.
Compounds:
- GTP (MNXM1103553; chebi:37565), C10H12N5O14P3, charge -4, SMILES NC1=NC2=C(N=CN2[C@@H]2O[C@H](COP(=O)([O-])OP(=O)([O-])OP(=O)([O-])[O-])[C@@H](O)[C@H]2O)C(=O)N1
- thioredoxin dithiol (MNXM155; chebi:15967)
- dGTP (MNXM344; chebi:61429), C10H12N5O13P3, charge -4, SMILES NC1=NC2=C(N=CN2[C@H]2C[C@H](O)[C@@H](COP(=O)([O-])OP(=O)([O-])OP(=O)([O-])[O-])O2)C(=O)N1
- trdox (MNXM729079; seedM:cpd11420), C10H13N4O4S2*4, charge 1, SMILES [*][NH2+][C@H]1CSSC[C@@H](C([*])=O)NC(=O)[C@H]([*])NC(=O)[C@H]([*])NC1=O
- H2O (WATER; mnx:WATER), H2O, charge 0, SMILES [H]O[H]

The same reaction in each source database:
- ModelSEED: GTP + thioredoxin-dithiol = H2O + dGTP + trdox

Names: Ribonucleoside-triphosphate reductase; U36

Source identifiers: ModelSEED rxn13136
MetaNetX MNXR137377
